TRDN: pathway-derived functional interactions
Reactome functional interaction network. Organism: Homo sapiens.

TRDN is acted on by [activation] SRI.
TRDN is functionally linked, without direction, to [same complex] ASPH, FKBP1B, RYR1, RYR2, RYR3.
TRDN is functionally linked, without direction, to [same reaction] CALM3.
TRDN is inhibited by (-) [inhibition] CLIC2.